OptFlux repository model iBT721: Glutamate metabolism
Organism: Lactiplantibacillus plantarum WCFS1
1 reaction and 1 gene.

reaction | equation | compartment | EC | gene rule | PMID
GLUDC: glutamate decarboxylase | L Glutamate + H -> 4 Aminobutanoate + CO2 | cytosol | 4.1.1.15 | lp_3420 | -